Organism: Mus musculus
Source: PhosphoSitePlus regulatory sites

Modified sites with a known effect (1):
- S78 phosphorylation: IERLRTHsIESSGKL | function: molecular association, regulation; enzymatic activity, inhibited | protein binding: JNK1 (disrupted); MEK1 (disrupted) | PMID 17568772

Protein: Map2k4 (mitogen-activated protein kinase kinase 4)
Protein type: EC 2.7.12.2; KINASE; Kinase, protein; Protein kinase, STE; Protein kinase, dual-specificity (non-receptor)
UniProt: P47809
